MNXR169552: reaction in the MetaNetX namespace

Reaction: (2E)-octenal + H(+) + NADPH = octanal + NADP(+)
Mass and charge balanced.
Compounds:
- (2E)-octenal (MNXM1108145; chebi:61748), C8H14O, charge 0, SMILES CCCCC/C=C/C=O
- H(+) (MNXM1; mnx:PROTON), H, charge 1, SMILES [H+]
- NADPH (MNXM738702; chebi:57783), C21H26N7O17P3, charge -4, SMILES NC(=O)C1=CN([C@@H]2O[C@H](COP(=O)([O-])OP(=O)([O-])OC[C@H]3O[C@@H](N4C=NC5=C4N=CN=C5N)[C@H](OP(=O)([O-])[O-])[C@@H]3O)[C@@H](O)[C@H]2O)C=CC1
- octanal (MNXM2705; chebi:17935), C8H16O, charge 0, SMILES CCCCCCCC=O
- NADP(+) (MNXM5; chebi:58349), C21H25N7O17P3, charge -3, SMILES NC(=O)C1=CC=C[N+]([C@@H]2O[C@H](COP(=O)([O-])OP(=O)([O-])OC[C@H]3O[C@@H](N4C=NC5=C4N=CN=C5N)[C@H](OP(=O)([O-])[O-])[C@@H]3O)[C@@H](O)[C@H]2O)=C1

The same reaction in each source database:
- Rhea 50780: octanal + NADP(+) = (2E)-octenal + NADPH + H(+)
